Complex: PDGF receptor alpha-beta - PDGF-DD complex
Organism: Homo sapiens
Complex Portal accession: CPX-2890
Also called: PGFRA-PDGFRB-PDGFD heterotetramer; PGFRA-PDGFRB-PDGFD complex; PDGFR alpha-beta - PDGF-DD heterotetramer; PDGFR alpha-beta - PDGF-DD complex; PDGFR receptor alpha-beta - PDGF-DD heterotetramer
Assembly: Heterotetramer

Platelet-derived growth factor (PDGF) receptors alpha and beta (PDGFRalpha-beta) that is activated by its bound ligand, PDGF D-chain. PDGFRalpha-beta is a tyrosine-protein kinase that acts as a cell-surface receptor for PDGFD, and its related B- and C-chains, PDGFB (P01127) and PDGFC (Q9NRA1). It autophosphorylates on multiple tyrosines upon ligand binding initiating several signalling cascades and phosphorylation of downstream targets. Plays an essential role in the regulation of embryonic development, cell proliferation, cell migration, survival and chemotaxis. Potent mitogen for cells of mesenchymal origin. Plays an important role in wound healing. Induces macrophage recruitment, increased interstitial pressure, and blood vessel maturation during angiogenesis. Can initiate events that lead to a mesangial proliferative glomerulonephritis, including influx of monocytes and macrophages and production of extracellular matrix

Properties: Heterotetramer, consisting of a dimeric ligand, PDGF-DD (CPX-2880), and and two receptor subunits, PDGFRalpha and PDGFRbeta, that dimerise upon ligand binding.

Gene Ontology: platelet-derived growth factor receptor binding (GO:0005161); platelet-derived growth factor receptor-beta signaling pathway (GO:0035791); growth factor activity (GO:0008083); platelet-derived growth factor receptor-ligand complex (GO:1990270); peptidyl-tyrosine autophosphorylation (GO:0038083); platelet-derived growth factor beta-receptor activity (GO:0005019)

Components:
PDGFRB (Platelet-derived growth factor receptor beta, UniProt P09619), 1 copy
PDGFRA (Platelet-derived growth factor receptor alpha, UniProt P16234), 1 copy
PDGFD (Platelet-derived growth factor D, UniProt Q9GZP0), 2 copies

Disease: Myeloid neoplasms associated with eosinophilia and abnormality of PDGFRA, PDGFRB or FGFR1 [MONDO:0015688]; Infantile myofibromatosis (IM) [MONDO:0016824]: a rare benign soft tissue tumor characterized by the development of nodules in the skin, striated muscles, bones, and in exceptional cases, visceral organs, leading to a broad spectrum of clinical symptoms. IM contains myofibroblasts.; Bilateral striopallidodentate calcinosis (Idiopathic basal ganglia calcification) [MONDO:0008947]: Bilateral striopallidodentate calcinosis (BSPDC, also erroneously called Fahr disease) is characterized by the accumulation of calcium deposits in different brain regions, particularly the basal ganglia and dentate nucleus, and is often associated with neurodegeneration.
EC: 2.7.10.1
ChEMBL targets: CHEMBL2095189
Evidence: biological system reconstruction evidence based on paralogy evidence used in manual assertion (ECO:0005546); intact:EBI-9077634
References: PMID 15207811